Organism: Homo sapiens
EC: 2.4.1.-
Location: Endoplasmic reticulum lumen; Endoplasmic reticulum-Golgi intermediate compartment
General function: Involved in transferase activity, transferring glycosyl groups
Specific function: Recognizes glycoproteins with minor folding defects. Reglucosylates single N-glycans near the misfolded part of the protein, thus providing quality control for protein folding in the endoplasmic reticulum. Reglucosylated proteins are recognized by calreticulin for recycling to the endoplasmic reticulum and refolding or degradation
Domains: Glyco_transf_8 (PF01501), UDP-g_GGTase (PF06427)

## Associated metabolites
Calcium; Manganese

## Gene Ontology
Function: udp-glucose:glycoprotein glucosyltransferase activity; udp-glucosyltransferase activity; udp-glycosyltransferase activity; transferase activity, transferring glycosyl groups; transferase activity; catalytic activity
Process: protein amino acid glycosylation; protein modification process; macromolecule modification; macromolecule metabolic process; metabolic process

## References
PMID 15489334, PMID 19690332, PMID 17974005, PMID 15057823, PMID 10694380, PMID 12913004

Protein: UDP-glucose:glycoprotein glucosyltransferase 2 (gene UGGT2, UniProt Q9NYU1, HMDBP07386, locus 13q32.1); also called UDP--Glc:glycoprotein glucosyltransferase 2, UDP-glucose ceramide glucosyltransferase-like 1, UGT2, hUGT2